Organism: Pseudomonas aeruginosa PAO1
Location: Cytoplasmic
General function: protein secretion by the type III secretion system

Protein: type III export protein PscD (pscD, PA1717)